EC 3.1.7.1: prenyl-diphosphatase

Reaction catalysed:
- dimethylallyl diphosphate + H2O = prenol + diphosphate
Other names: prenyl-pyrophosphatase
Comments:
- Farnesyl diphosphate is the best substrate so far tested.
Class: Hydrolases (EC 3.-.-.-) > Acting on ester bonds (EC 3.1.-.-) > Diphosphoric monoester hydrolases (EC 3.1.7.-)
Rhea reactions: dimethylallyl diphosphate + H2O = prenol + diphosphate (RHEA:21496)
